Pathway: spermidine biosynthesis
Organism: Thermoanaerobacter sp. (strain X514)

Class: Amine and polyamine biosynthesis

Sub-pathway: spermidine from putrescine
Step 1 of 1: Polyamine aminopropyltransferase, gene speE (Teth514_1580), UniProt B0K172, EC 2.5.1.16
  S-adenosyl 3-(methylsulfanyl)propylamine + putrescine = S-methyl-5'-thioadenosine + spermidine + H(+) [RHEA:12721]
  Location: Cytoplasm
  Function: Catalyzes the irreversible transfer of a propylamine group from the amino donor S-adenosylmethioninamine (decarboxy-AdoMet) to putrescine (1,4-diaminobutane) to yield spermidine.
  Evidence for the pathway: by sequence model
